Reaction: H(+) [side 1] + ADP [side 1] + dipalmitoyl phosphatidylglycerol [side 2] + phosphate [side 1] = ATP [side 1] + dipalmitoyl phosphatidylglycerol [side 1] + H2O [side 1]
Mass and charge balanced. Transport between compartments.
Compounds:
- H(+) (MNXM1; mnx:PROTON), H, charge 1, SMILES [H+]
- ADP (MNXM40333; chebi:456216), C10H12N5O10P2, charge -3, SMILES NC1=NC=NC2=C1N=CN2[C@@H]1O[C@H](COP(=O)([O-])OP(=O)([O-])[O-])[C@@H](O)[C@H]1O
- dipalmitoyl phosphatidylglycerol (MNXM734041; chebi:60724), C38H75O10P, charge 0, SMILES CCCCCCCCCCCCCCCC(=O)OCC(COP(=O)(O)OCC(O)CO)OC(=O)CCCCCCCCCCCCCCC
- phosphate (MNXM9; chebi:43474), HO4P, charge -2, SMILES [H]OP(=O)([O-])[O-]
- ATP (MNXM3; chebi:30616), C10H12N5O13P3, charge -4, SMILES NC1=NC=NC2=C1N=CN2[C@@H]1O[C@H](COP(=O)([O-])OP(=O)([O-])OP(=O)([O-])[O-])[C@@H](O)[C@H]1O
- H2O (WATER; mnx:WATER), H2O, charge 0, SMILES [H]O[H]

The same reaction in each source database:
- BiGG: ADP C10H12N5O10P2 [cytosol] + H+ [cytosol] + Phosphate [cytosol] + Phosphatidylglycerol (dihexadecanoyl, n-C16:0) [periplasm] = ATP C10H12N5O13P3 [cytosol] + H2O H2O [cytosol] + Phosphatidylglycerol (dihexadecanoyl, n-C16:0) [cytosol]

Names: Phosphatidylglycerol transport via ABC system (n-C16:0, periplasm)

Source identifiers: BiGG PG160abcpp
MetaNetX MNXR145954
